MNXR154223: Uptake of acetaminophen-glucuronide-conjugate by the hepatocytes

Reaction: H(+) [side 1] + ADP [side 1] + acetaminophen O-beta-D-glucosiduronic acid [side 1] + phosphate [side 1] = ATP [side 1] + acetaminophen O-beta-D-glucosiduronic acid [side 2] + H2O [side 1]
Mass and charge balanced. Transport between compartments.
Compounds:
- H(+) (MNXM1; mnx:PROTON), H, charge 1, SMILES [H+]
- ADP (MNXM40333; chebi:456216), C10H12N5O10P2, charge -3, SMILES NC1=NC=NC2=C1N=CN2[C@@H]1O[C@H](COP(=O)([O-])OP(=O)([O-])[O-])[C@@H](O)[C@H]1O
- acetaminophen O-beta-D-glucosiduronic acid (MNXM490961; chebi:32636), C14H17NO8, charge 0, SMILES CC(=O)NC1=CC=C(O[C@@H]2O[C@H](C(=O)O)[C@@H](O)[C@H](O)[C@H]2O)C=C1
- phosphate (MNXM9; chebi:43474), HO4P, charge -2, SMILES [H]OP(=O)([O-])[O-]
- ATP (MNXM3; chebi:30616), C10H12N5O13P3, charge -4, SMILES NC1=NC=NC2=C1N=CN2[C@@H]1O[C@H](COP(=O)([O-])OP(=O)([O-])OP(=O)([O-])[O-])[C@@H](O)[C@H]1O
- H2O (WATER; mnx:WATER), H2O, charge 0, SMILES [H]O[H]

The same reaction in each source database:
- BiGG ACMPGLUthc (Uptake of acetaminophen-glucuronide-conjugate by the hepatocytes): ADP C10H12N5O10P2 [cytosol] + H+ [cytosol] + Phosphate [cytosol] + Acetaminophen glucuronide [cytosol] = ATP C10H12N5O13P3 [cytosol] + H2O H2O [cytosol] + Acetaminophen glucuronide [extracellular]
- VMH ACMPGLUabc: Water [cytosol] + ATP [cytosol] + Acetaminophen glucuronide [extracellular] => h [cytosol] + ADP [cytosol] + hydrogenphosphate [cytosol] + Acetaminophen glucuronide [cytosol]
- VMH ACMPGLUthc: Water [cytosol] + ATP [cytosol] + Acetaminophen glucuronide [extracellular] => h [cytosol] + ADP [cytosol] + hydrogenphosphate [cytosol] + Acetaminophen glucuronide [cytosol]
